AMP biosynthesis via salvage pathway in Shewanella sp. (strain ANA-3)

Class: Purine metabolism

Sub-pathway: AMP from ADP
Step 1 of 1: Adenylate kinase, gene adk (Shewana3_2441), UniProt A0KY01, EC 2.7.4.3
  AMP + ATP = 2 ADP [RHEA:12973]
  Location: Cytoplasm
  Function: Catalyzes the reversible transfer of the terminal phosphate group between ATP and AMP. Plays an important role in cellular energy homeostasis and in adenine nucleotide metabolism.
  Evidence for the pathway: by sequence model

Sub-pathway: AMP from adenine
Step 1 of 1: Adenine phosphoribosyltransferase, gene apt (Shewana3_2447), UniProt A0KY07, EC 2.4.2.7
  AMP + diphosphate = 5-phospho-alpha-D-ribose 1-diphosphate + adenine [RHEA:16609]
  Location: Cytoplasm
  Function: Catalyzes a salvage reaction resulting in the formation of AMP, that is energically less costly than de novo synthesis.
  Evidence for the pathway: by sequence model
